Data on one enzyme class from the literature (BRENDA)
Natural substrates and products in Pseudomonas sp.: GDP-4-dehydro-6-deoxy-D-mannose + NAD(P)H -> GDP-6-deoxy-D-mannose + NAD(P)+ (lacks precise stereoselectivity with respect to its hydrogen receptor carbonyl function) [Winkler 1971]; GDP-4-dehydro-6-deoxy-D-mannose + NAD(P)H -> GDP-D-talometylose + NAD(P)+ (lacks precise stereoselectivity with respect to its hydrogen receptor carbonyl function) [Winkler 1971]
Substrates and products in Pseudomonas sp.: GDP-4-dehydro-alpha-D-rhamnose + NADH + H+ <=> GDP-alpha-D-rhamnose + NAD+ [Winkler 1971]
Cofactors in Pseudomonas sp.: NADH (works equally well compared to NADPH) [Winkler 1971]; NADPH [Winkler 1971]
Inhibitors (-) in Pseudomonas sp.: GDP-alpha-D-mannose (competitive inhibitor) [Winkler 1971]
Ki in Pseudomonas sp.: 0.72 mM for GDP-mannose (competitive inhibition) [Winkler 1971]
KM in Pseudomonas sp.: 0.025 mM for GDP-4-dehydro-6-deoxy-D-mannose (with NADPH as reductant) [Winkler 1971]; 0.027 mM for NADH [Winkler 1971]; 0.028 mM for NADPH [Winkler 1971]; 0.05 mM for GDP-4-dehydro-6-deoxy-D-mannose (with NADH as reductant) [Winkler 1971]
Specific activity in Pseudomonas sp.: 1.98 µmol/min/mg [Winkler 1971]
Source tissue in Pseudomonas sp.: cell culture [Winkler 1971]
Molecular weight in Pseudomonas sp.: 50000-70000 Da (gel filtration) [Winkler 1971]
pH optimum in Pseudomonas sp.: 6-7 (with NADPH as reductant) [Winkler 1971]; 8 (with NADH as reductant) [Winkler 1971]
Thermal stability in Pseudomonas sp.: 56 °C (loss of activity in 5 min) [Winkler 1971]
Storage in Pseudomonas sp.: -20°C, half-life: 5 months [Winkler 1971]
Oxidation stability in Pseudomonas sp.: DTT reduces instability at room temperature from 51% to 35% [Winkler 1971]
Purification in Pseudomonas sp.: to homogeneity, fractionation-, chromatography-techniques [Winkler 1971]
Substrates and products in Pseudomonas syringae: GDP-4-dehydro-alpha-D-rhamnose + NAD(P)H + H+ <=> GDP-alpha-D-rhamnose + NAD(P)+ [Chiku 2013]
Function in Pseudomonas syringae: malfunction (effect of deficiency in GDP-D-rhamnose biosynthetic genes, including GDP-4-keto-6-deoxy-D-mannose reductase, on lipopolysaccharide structure and pathogenicity in soybean, Glycine max cv. Shirofumi. The mutant strain DELTArmd shows highly reduced antimicrobial susceptibility with chloramphenicol, ampicillinm or spectinomycin. The mutant DELTArmd strain also shows increased degrees of adhesion to the polystyrene surface of the micro-titrate plates. It has higher hydrophobicity of the cell surface than the wild-type strain, but has normal flagellin glycans) [Chiku 2013]
Variants in Pseudomonas syringae: construction of enzyme deletion mutant DELTArmd. The mutant strain shows highly reduced antimicrobial susceptibility with chloramphenicol, ampicillin or spectinomycin. Structural analysis of lipopolysaccharides in the mutant strain, NMR and mass spectrrometry analysis, overview [Chiku 2013]
Cloning in Pseudomonas syringae: gene rmd [Chiku 2013]
Natural substrates and products in Leucaena leucocephala: GDP-4-dehydro-6-deoxy-D-mannose + NAD(P)H -> GDP-6-deoxy-D-mannose + NAD(P)+ [Barber 1968]
Cofactors in Leucaena leucocephala: NADH (works equally well compared to NADPH) [Barber 1968]; NADPH [Barber 1968]
Source tissue in Leucaena leucocephala: leaf [Barber 1968]
Substrates and products in Aggregatibacter actinomycetemcomitans: GDP-4-dehydro-6-deoxy-D-mannose + NADPH -> GDP-6-deoxy-D-talose + NADP+ [Suzuki 2002]
Cloning in Aggregatibacter actinomycetemcomitans: expression in Escherichia coli [Suzuki 2002]
Purification in Aggregatibacter actinomycetemcomitans: recombinant enzyme [Suzuki 2002]
Substrates and products in Aggregatibacter actinomycetemcomitans SUNYaB 75: GDP-4-dehydro-6-deoxy-D-mannose + NADPH -> GDP-6-deoxy-D-talose + NADP+ [Suzuki 2002]

Enzyme: EC 1.1.1.187: GDP-4-dehydro-D-rhamnose reductase.
Synonyms: GDP KR reductase, GDP-4-keto-6-deoxy-D-mannose reductase, GDP-4-keto-D-rhamnose reductase, guanosine diphosphate-4-keto-D-rhamnose reductase, RMD, tld gene product
KEGG pathways: Amino sugar and nucleotide sugar metabolism; Fructose and mannose metabolism
MetaCyc pathways: GDP-6-deoxy-D-talose biosynthesis; GDP-D-rhamnose biosynthesis
Protein in Pseudomonas sp.: soil bacterium GS, ATCC 19241 [Winkler 1971]
Names used in Pseudomonas sp.: GDP KR reductase [Winkler 1971]
Protein in Pseudomonas syringae: pathovar glycinea [Chiku 2013]
Names used in Pseudomonas syringae: GDP-4-keto-6-deoxy-D-mannose reductase [Chiku 2013]; RMD [Chiku 2013]
Protein in Leucaena leucocephala: studied in [Barber 1968]
Protein in Aggregatibacter actinomycetemcomitans: SUNYaB 75 [Suzuki 2002]
Names used in Aggregatibacter actinomycetemcomitans: tld gene product [Suzuki 2002]
Protein in Aggregatibacter actinomycetemcomitans SUNYaB 75: SUNYaB 75 [Suzuki 2002]

References:
[Winkler 1971] Winkler, N.W.; Markovitz, A. Guanosine diphosphate-4-keto-D-rhamnose reductase. A non-stereoselective enzyme (1971), J. Biol. Chem., 246, 5868-5876.
[Barber 1968] Barber, G.A. The synthesis of guanosine 5-diphosphate D-rhamnose by enzymes of a higher plant (1968), Biochim. Biophys. Acta, 165, 68-75.
[Suzuki 2002] Suzuki, N.; Nakano, Y.; Yoshida, Y.; Nezu, T.; Terada, Y.; Yamashita, Y.; Koga, T. Guanosine diphosphate-4-keto-6-deoxy-D-mannose reductase in the pathway for the synthesis of GDP-6-deoxy-D-talose in Actinobacillus actinomycetemcomitans (2002), Eur. J. Biochem., 269, 5963-5971.
[Chiku 2013] Chiku, K.; Tsunemi, K.; Yamamoto, M.; Ohnishi-Kameyama, M.; Yoshida, M.; Ishii, T.; Taguchi, F.; Iwaki, M.; Ichinose, Y.; Ono, H. Defects in D-rhamnosyl residue biosynthetic genes affect lipopolysaccharide structure, motility, and cell-surface hydrophobicity in Pseudomonas syringae pathovar glycinea race 4 (2013), Biosci. Biotechnol. Biochem., 77, 505-510.